Automatic matches of the figure's words to Homo sapiens gene names (unchecked): TGFB3, BMP7, NUTM1, TGFB2, TGFB1

Caption: Areca nut first comes in contact with epithelial cells where it's both the constituent, alkaloids and polyphenols acts on the epithelial cells and induces TGF-β signaling. This induced TGF-β signaling in the epithelial cells could be source of inflammation and can also diffuse into the connective tissue where it suppresses anti-fibrogenic cytokines like BMP7. In the connective tissue, areca nut acts on fibroblast cells along with TGF-β produced from the epithelium and potentiates its action in activating fibroblast cells responsible for inducing fibrosis.
Paper: Activation of TGF-β Pathway by Areca Nut Constituents: A Possible Cause of Oral Submucous Fibrosis. Imran Khan, et al. PLoS One. 2012;7(12):e51806. PMC3526649, Figure 6
Pathway figure: Activation of TGFB Pathway by Areca Nut Constituents: A Possible Cause of Oral Submucous Fibrosis
